Glycolysis in Francisella philomiragia subsp. philomiragia (strain ATCC 25017 / CCUG 19701 / FSC 153 / O#319-036)

Class: Carbohydrate degradation

Sub-pathway: D-glyceraldehyde 3-phosphate and glycerone phosphate from D-glucose
Step 2 of 4: Glucose-6-phosphate isomerase, gene pgi (Fphi_0158), UniProt B0TYL4, EC 5.3.1.9
  alpha-D-glucose 6-phosphate = beta-D-fructose 6-phosphate [RHEA:11816]
  Location: Cytoplasm
  Function: Catalyzes the reversible isomerization of glucose-6-phosphate to fructose-6-phosphate.
  Evidence for the pathway: by sequence model

Sub-pathway: D-glyceraldehyde 3-phosphate from glycerone phosphate
Step 1 of 1: Triosephosphate isomerase, gene tpiA (Fphi_0977), UniProt B0TWU2, EC 5.3.1.1
  D-glyceraldehyde 3-phosphate = dihydroxyacetone phosphate [RHEA:18585]
  Location: Cytoplasm
  Function: Involved in the gluconeogenesis. Catalyzes stereospecifically the conversion of dihydroxyacetone phosphate (DHAP) to D-glyceraldehyde-3-phosphate (G3P).
  Evidence for the pathway: by sequence model

Sub-pathway: pyruvate from D-glyceraldehyde 3-phosphate
Step 2 of 5: Phosphoglycerate kinase, gene pgk (Fphi_1357), UniProt B0TY21, EC 2.7.2.3
  (2R)-3-phosphoglycerate + ATP = (2R)-3-phospho-glyceroyl phosphate + ADP [RHEA:14801]
  Location: Cytoplasm
  Evidence for the pathway: by sequence model
Step 3 of 5: 2,3-bisphosphoglycerate-independent phosphoglycerate mutase, gene gpmI (Fphi_0172), UniProt B0TYM8, EC 5.4.2.12
  (2R)-2-phosphoglycerate = (2R)-3-phosphoglycerate [RHEA:15901]
  Cofactors: Mn(2+)
  Evidence for the pathway: by sequence model
